ESR2, estrogen receptor 2 (ER beta) (Homo sapiens)
==================================================

Lipid-related gene in the LIPID MAPS Proteome Database (LMP002088). Gene ID 2100. UniProt Q92731.

Synonyms: ER-BETA; ESR-BETA; ESRB; ESTRB; Erb; NR3A2
Map Location: 14q23.2
Summary: This gene encodes a member of the family of estrogen receptors and superfamily of nuclear receptor transcription factors. The gene product contains an N-terminal DNA binding domain and C-terminal ligand binding domain and is localized to the nucleus, cytoplasm, and mitochondria. Upon binding to 17beta-estradiol or related ligands, the encoded protein forms homo- or hetero-dimers that interact with specific DNA sequences to activate transcription. Some isoforms dominantly inhibit the activity of other estrogen receptor family members. Several alternatively spliced transcript variants of this gene have been described, but the full-length nature of some of these variants has not been fully characterized. [provided by RefSeq, Jul 2008]
Similarity: Belongs to the nuclear hormone receptor family.
Similarity: Belongs to the nuclear hormone receptor family. NR3 subfamily.
Similarity: Contains nuclear receptor DNA-binding domain.
Subcellular Location: Nucleus .
KEGG pathways: Estrogen signaling pathway; Prolactin signaling pathway
GO function: sequence-specific DNA binding (IEA); sequence-specific DNA binding transcription factor activity (IEA); steroid binding (IEA); steroid hormone receptor activity (IEA); zinc ion binding (IEA)
GO process: transcription, DNA-templated (IEA)
GO component: nucleus (IEA)
Domains: Estrogen receptor beta, N-terminal; Nuclear hormone receptor, ligand-binding; Nuclear hormone receptor, ligand-binding, core; Oestrogen receptor/oestrogen-related receptor; Steroid hormone receptor; Zinc finger, NHR/GATA-type; Zinc finger, nuclear hormone receptor-type